Caption: (a) Example of a typical signaling pathway where mass and signal flow occur simultaneosly (Rec = receptor; Lig = ligand; RecLig* = (active) receptor-ligand-complex; M = molecule; M-P = phosphorylated molecule M). (b) The (only) elementary mode in this example which follows when M, M-P, ADP, ATP, Rec and Lig are considered as external (boundary) species. The involved reactions are indicated by green, thick arrows. In its net stoichiometry, this elementary mode converts M and ATP into M-P and ADP, whereas RecLig* is recycled in the overall process. Importantly, the mandatory process of building the receptor-ligand-complex RecLig* (hence, the causal dependeny of M-P from the availability of Rec and Lig) is not reflected by this mode.
Paper: A methodology for the structural and functional analysis of signaling and regulatory networks. Steffen Klamt, et al. BMC Bioinformatics. 2006;7:56-56. PMC1458363, F1
Pathway figure: Example of a typical signaling pathway where mass and signal flow occur simultaneosly (Rec = receptor; Lig = ligand; RecLig* = (active) receptor-ligand-complex; M = molecule; M-P = phosphorylated molecule M)
